EC 2.3.2.13: protein-glutamine gamma-glutamyltransferase (BRENDA) (part 1 of 15)
Reaction: protein glutamine + alkylamine = protein N5-alkylglutamine + NH3
Class: Transferases > Acyltransferases > Aminoacyltransferases
Synonyms: BmTGA, chloroplast transglutaminase, chlTGase, factor XIII, factor XIIIa, fibrin stabilizing factor, fibrinoligase, glutamine:amine gamma-glutamyl-transferase, glutaminylpeptide gamma-glutamyltransferase, glutamyltransferase, glutaminylpeptide gamma-, Laki-Lorand factor, microbial transglutaminase, MTG, MTGase, polyamine transglutaminase, protein-glutamine gamma-glutamyltransferase, R-glutaminyl-peptide:amine gamma-glutamyl transferase, STG I, TG-2, TG1, TG2, TG3, TG4, TG5, TG6, tGA, TGase, TGase 2, Tgase 3, Tgase II, TGase-2, TGase2, TGB, TGK1, TGK2, TGL, TGM2, TGZ, tissue transglutaminase, tissue transglutaminase 2, transglutaminase, transglutaminase 2, transglutaminase 3, transglutaminase 6, transglutaminase C, transglutaminase factor XIII, transglutaminase type II, transglutaminase-2, transglutaminase2, tTG, tTG-2, type I transglutaminase, type-2 transglutaminase

Folk, J.E.; Cole, P.W. Mechanism of action of guinea pig liver transglutaminase. I. Purification and properties of the enzyme: identification of a functional cysteine essential for activity (1966), J. Biol. Chem., 241, 5518-5525.
Organisms: Cavia porcellus, Cavia porcellus Hartley
Protein: Hartley strain [Cavia porcellus, Cavia porcellus Hartley]
Metals and ions: Ca2+ (requirement) [Cavia porcellus]
Inhibitors (-): 5,5'-dithiobis(2-nitrobenzoic acid) (1 mol per mol enzyme, 85% inactivation, not reversed by glutathione) [Cavia porcellus]; iodoacetamide (0.1 mM, pH 6.8, in the presence of Ca2+, complete inhibition, irreversible, incorporation of 1 mol carbamidomethyl/mol enzyme, substrate protects) [Cavia porcellus]; N-ethylmaleimide (3.6 mol per mol enzyme, 91% inhibition in the presence of Ca2+, not inhibited in the absence of Ca2+, substrate protects) [Cavia porcellus]; p-chloromercuribenzoate (reversible by glutathione) [Cavia porcellus]
KM: 66 mM for carbobenzoxy-L-glutaminylglycine [Cavia porcellus]
Specific activity: 12.5 µmol/min/mg [Cavia porcellus]
Localisation: soluble [Cavia porcellus]
Source tissue: liver [Cavia porcellus]
Molecular weight: 76900 Da (sedimentation and diffusion) [Cavia porcellus]; 86000-94000 Da (sedimentation equilibrium) [Cavia porcellus]; 90000 Da (sedimentation equilibrium, meniscus depletion method, iodoacetamide-incorporation studies) [Cavia porcellus]
Stability: EDTA, 1-2 mM, stabilizes [Cavia porcellus]
Storage: 4°C, 5 mM Tris-HCl/2 mM EDTA buffer, pH 7.5, up to 3 months [Cavia porcellus]

Takahashi, N.; Takahashi, Y.; Putnam, F.W. Primary structure of blood coagulation factor XIIIa (fibrinoligase, transglutaminase) from human placenta (1986), Proc. Natl. Acad. Sci. USA, 83, 8019-8023.
Organisms: Homo sapiens
Reaction and mechanism: protein glutamine + alkylamine = protein N5-alkylglutamine + NH3 (mechanism and structure)
Natural substrates and products: protein-bound gamma-glutamine + alkylamine -> protein N5-alkylglutamine + NH3 (last enzyme in blood coagulation forming intermolecular gamma-glutamyl-epsilon-lysine crosslinks between fibrin molecules)
Substrates and products: protein-bound gamma-glutamine + alkylamine -> protein N5-alkylglutamine + NH3 (substrates are coagulation factor V, alpha2-macroglobulin, platelet myosin, actin); protein-bound gamma-glutamine + alkylamine -> protein N5-alkylglutamine + NH3 (substrate fibronectin); protein-bound gamma-glutamine + alkylamine -> protein N5-alkylglutamine + NH3 (forms intramolecular isopeptide bonds between fibrin molecules)
Metals and ions: Ca2+ (requirement); Ca2+ (Cys-thiol active binding-site identified)
Activators (+): thrombin (removes blocked NH2-terminal peptide of factor XIII and unmasks reactive thiol-group at Cys-314 to yield catalytically active factor XIIIa, i.e. fibrinoligase, from inactive zymogen XIII)
Source tissue: blood plasma (identical with enzyme from placenta or platelets); blood platelet (identical with enzyme from plasma); blood platelet (placenta); placenta (identical with enzyme from plasma); placenta (platelets)
Post-translational modification: no glycoprotein
Subunits: x * 83005, alpha subunit of placental factor XIIIa, deduced from amino acid sequence
Molecular weight: 83005 Da (x * 83005, alpha subunit of placental factor XIIIa, deduced from amino acid sequence); 83010 Da (primary structure)
Cloning: cloning of placenta FXIIIa-gene cDNA

Delcros, J.G.; Roch, A.M.; Quash, G. The competitive inhibition of tissue transglutaminase by alpha-difluoromethylornithine (1984), FEBS Lett., 171, 221-226.
Organisms: Cavia porcellus
Substrates and products: alpha-difluoromethylornithine + casein -> ?; alpha-difluoroornithine + casein -> ? (suicide substrate); ornithine + casein -> ?; putrescine + casein -> ? (in vitro acceptor); putrescine + fibronectin -> ? (in vivo acceptor)
Metals and ions: Ca2+ (requirement)
Inhibitors (-): alpha-difluoromethylornithine (2.6 mM, 50% inhibition of putrescine transfer to casein, suicide substrate, irreversible, competitive to putrescine or fibrinonectin); ornithine (weak, suicide substrate in the presence of casein)
Ki: 2.28 mM for alpha-difluoromethylornithine
KM: 0.17 mM for putrescine; 1.35 mM for ornithine; 2.1 mM for alpha-difluoromethylornithine; 2.1 mM for alpha-difluoroornithine (suicide substrate)
Source tissue: liver
Temperature optimum: 37 °C (assay at)

Brookhart, P.P.; McMahon, P.L.; Takahashi, M. Purification of guinea pig liver transglutaminase using a phenylalanine-sepharose 4B affinity column (1983), Anal. Biochem., 128, 202-205.
Organisms: Cavia porcellus
Substrates and products: protein-bound gamma-glutamine + alkylamine -> protein N5-alkylglutamine + NH3; putrescine + casein -> ?
Inhibitors (-): 5,5'-dithiobis(2-nitrobenzoic acid) (irreversible, carbobenzoxy-Phe protects)
Specific activity: 0.546 µmol/min/mg
Source tissue: liver
Temperature optimum: 37 °C (assay at)
Purification: affinity chromatography on phenylalanine-Sepharose

Lee, K.N.; Birckbichler, P.J.; Patterson, M.K. GTP hydrolysis by guinea pig liver transglutaminase (1989), Biochem. Biophys. Res. Commun., 162, 1370-1375.
Organisms: Cavia porcellus, Homo sapiens
Substrates and products: GTP + H2O -> GDP + phosphate (intrinsic GTPase activity) [Cavia porcellus]; protein-bound gamma-glutamine + alkylamine -> protein N5-alkylglutamine + NH3 (acyl-transfer reaction) [Cavia porcellus, Homo sapiens]; putrescine + casein -> ? [Cavia porcellus, Homo sapiens]
Metals and ions: Ca2+ (requirement) [Cavia porcellus, Homo sapiens]; Ca2+ (activation of GTPase activity) [Cavia porcellus]; Mg2+ [Homo sapiens]; Mg2+ (stimulation of GTPase activity, 5 mM) [Cavia porcellus]
Inhibitors (-): GDP (inhibits hydrolysis of GTP) [Cavia porcellus, Homo sapiens]; GTP-gamma-S (inhibition of GTP-hydrolysis) [Cavia porcellus, Homo sapiens]
KM: 0.0044 mM for GTP (GTPase activity) [Cavia porcellus]
Source tissue: erythrocyte [Cavia porcellus, Homo sapiens]; liver [Cavia porcellus, Homo sapiens]
Subunits: monomer [Homo sapiens]; monomer (1 * 80000, SDS-PAGE) [Cavia porcellus]
Molecular weight: 80000 Da (1 * 80000, SDS-PAGE) [Cavia porcellus]
Temperature optimum: 37 °C (assay at) [Cavia porcellus, Homo sapiens]
Purification: affinity chromatography on GTP-agarose [Cavia porcellus]

Ando, Y.; Imamura, S.; Yamagata, Y.; Kikuchi, T.; Murachi, T.; Kannagi, R. High-performance liquid chromatographic assay of transglutaminase and its application to the purification of human erythrocyte transglutaminase and platelet factor XIII (1987), J. Biochem., 101, 1331-1337.
Organisms: Homo sapiens
Substrates and products: N-(5-aminopentyl)-5-dimethylamino-1-naphthalenesulfonamide + casein -> ?
Specific activity: 0.07 µmol/min/mg (erythrocyte transglutaminase)
Localisation: soluble
Source tissue: erythrocyte
Subunits: monomer (1 * 80000, SDS-PAGE)
Molecular weight: 80000 Da (gel filtration)
Temperature optimum: 30 °C (assay at)
Stability: gel electrophoresis inactivates
Storage: 4°C, at least 4 months
Purification: erythrocyte transglutaminase, DE-52 gel, Sephacryl S-300, Blue Sepharose, DEAE bio-gel

Signorini, M.; Bortolotti, F.; Poltronieri, L.; Bergamini, C.M. Human erythrocyte transglutaminase: purification and preliminary characterisation (1988), Biol. Chem. Hoppe-Seyler, 369, 275-281.
Organisms: Homo sapiens
Substrates and products: protein-bound gamma-glutamine + alkylamine -> protein N5-alkylglutamine + NH3 (substrates are membrane-associated erythrocyte proteins); putrescine + N,N'-dimethylcasein -> ?
Metals and ions: Ca2+ (requirement); Ga3+ (requirement); Mn2+ (requirement); Tb3+ (requirement)
Inhibitors (-): diethyl dicarbonate (not without Ca2+); N-ethylmaleimide (strong inactivation in the presence of Ca2+, not inhibited in the absence of Ca2+)
KM: Km of dimethyl casein: 1.3 mg/ml; 0.6 mM for putrescine
Specific activity: 2.5-3 µmol/min/mg
Source tissue: erythrocyte
Subunits: monomer (1 * 92000, SDS-PAGE with or without 2-mercaptoethanol)
Molecular weight: 65000 Da (gel filtration and sucrose density gradient centrifugation); 92000 Da (1 * 92000, SDS-PAGE with or without 2-mercaptoethanol)
pH optimum: pI: 5.6
Temperature optimum: 30 °C (assay at)
Purification: erythrocyte transglutaminase, DEAE cellulose, AcA 44, heparin-Sepharose, gel filtration

Puzkin, E.G.; Raghuraman, V. Catalytic properties of a calmodulin-regulated transglutaminase from human platelet and chicken gizzard (1985), J. Biol. Chem., 260, 16012-16020.
Organisms: Gallus gallus, Homo sapiens
Natural substrates and products: protein-bound gamma-glutamine + alkylamine -> protein N5-alkylglutamine + NH3 (last enzyme in blood coagulation forming intermolecular gamma-glutamyl-epsilon-lysine crosslinks between fibrin molecules) [Gallus gallus, Homo sapiens]
Substrates and products: monodansyl- cadaverine + actin -> ? [Homo sapiens]; N-(5-aminopentyl)-5-dimethylamino-1-naphthalenesulfonamide + casein -> ? [Gallus gallus, Homo sapiens]; N-(5-aminopentyl)-5-dimethylamino-1-naphthalenesulfonamide + F-actin -> ? (trivial name dansylcadaverine) [Gallus gallus, Homo sapiens]; protein-bound gamma-glutamine + alkylamine -> protein N5-alkylglutamine + NH3 (donors: gamma-carboxamide groups of protein-bound glutamine, acceptors: epsilon-amino groups of protein-bound lysine) [Gallus gallus, Homo sapiens]; protein-bound gamma-glutamine + alkylamine -> protein N5-alkylglutamine + NH3 (forms intramolecular isopeptide bonds between fibrin molecules) [Gallus gallus, Homo sapiens]
Metals and ions: Ca2+ (requirement) [Gallus gallus, Homo sapiens]
Activators (+): Calmodulin/Ca2+ (0.01-0.2 mM, 3fold activation, inhibition above 0.3 mM, kinetics) [Gallus gallus, Homo sapiens]; thrombin (slight activation) [Homo sapiens]
Inhibitors (-): chlorpromazine (reverses calmodulin enzyme stimulation) [Gallus gallus, Homo sapiens]; iodoacetamide (factor XIIIa; not inhibited in the absence of Ca2+, calmodulin regulated transglutaminases is not inhibited) [Gallus gallus, Homo sapiens]
KM: 0.006 mM for casein (plasma factor XII, actin) [Gallus gallus]; 0.007 mM for actin (platelet transglutaminase) [Homo sapiens]; 0.011 mM for casein (platelet transglutaminase) [Homo sapiens]; 0.012 mM for casein (gizzard transglutaminase) [Gallus gallus]
Source tissue: blood platelet [Homo sapiens]; gizzard (smooth muscle) [Gallus gallus]
Purification: co-purified with alpha-actinin [Gallus gallus]

Parameswaran, K.N.; Velasco, P.T.; Wilson, J.; Lorand, L. Labeling of epsilon-lysine crosslinking sites in proteins with peptide substrates of factor XIIIa and transglutaminase (1990), Proc. Natl. Acad. Sci. USA, 87, 8472-8475.
Organisms: Homo sapiens, Oryctolagus cuniculus
Substrates and products: N-(5-aminopentyl)-5-dimethylamino-1-naphthalenesulfonamide + casein -> ? [Homo sapiens]; N-(5-aminopentyl)-5-dimethylamino-1-naphthalenesulfonamide + casein -> ? (trivial name dansylcadaverine, casein can be replaced by various synthetic peptide acceptors) [Oryctolagus cuniculus]; protein-bound gamma-glutamine + alkylamine -> protein N5-alkylglutamine + NH3 (synthetic peptide acceptors for transglutaminase in descending order: tert-butyloxycarbonylQQIV, tert-butyloxycarbonylAQQIV, pyroglutamic acidQQIV) [Oryctolagus cuniculus]; protein-bound gamma-glutamine + alkylamine -> protein N5-alkylglutamine + NH3 (synthetic peptide acceptors for factor XIIIa in descending order of affinity: pyroglutamic acidEAQQIV, tert-butyloxycarbonylAQQIV) [Homo sapiens]; putrescine + fibronectin -> ? [Oryctolagus cuniculus]
Metals and ions: Ca2+ (requirement) [Homo sapiens, Oryctolagus cuniculus]; Mg2+ [Homo sapiens]; Mg2+ (activation) [Oryctolagus cuniculus]
Source tissue: lens [Oryctolagus cuniculus]

Jensen, P.H.; Lorand, L.; Ebbesen, P.; Gliemann, J. Type-2 plasminogen-activator inhibitor is a substrate for trophoblast transglutaminase and factor XIIIa. Transglutaminase-catalyzed cross-linking to cellular and extracellular structures (1993), Eur. J. Biochem., 214, 141-146.
Organisms: Cavia porcellus, Homo sapiens
Substrates and products: protein-bound gamma-glutamine + alkylamine -> protein N5-alkylglutamine + NH3 (recombinant factor XIIIa: substrate plasminogen-activator inhibitor type-2) [Homo sapiens]; protein-bound gamma-glutamine + alkylamine -> protein N5-alkylglutamine + NH3 (liver transglutaminase: substrate plasminogen-activator inhibitor type-2) [Cavia porcellus]
Metals and ions: Ga3+ (no activation) [Homo sapiens]; Tb3+ (no activation) [Homo sapiens]
Source tissue: cytotrophoblast (3rd trimester of pregnancy) [Homo sapiens]; erythrocyte [Cavia porcellus, Homo sapiens]; syncytiotrophoblast [Homo sapiens]

Achyuthan, K.E.; Mary, A.; Greenberg, C.S. Tb(III)-ion-binding-induced conformational changes in platelet factor XIII (1989), Biochem. J., 257, 331-338.
Organisms: Homo sapiens
Metals and ions: Ca2+ (requirement); Ca2+ (crucial during thrombin cleavage of factor XIII for the formation of factor XIIIa and factor XIIIa activation, Ln3+ can replace Ca2+ during trypsin activation of factor XIII but not in activation of factor XIIIa); La3+ (requirement, 0.01-0.1 mM); not activated by trivalenic lanthanide ions, 0.01-0.1 mM
Inhibitors (-): Ce3+ (not reversible by Ca2+); EDTA; Gd3+ (not reversible by Ca2+); La3+ (not reversible by Ca2+); rapid inactivatin of factor XIIIa by trypsin and thrombin in the absence of metal ions; Tb3+ (noncompetitive inhibition of factor XIIIa, at high Ca2+-levels, not reversed by Ca2+)
Ki: 0.071 mM for Tb3+
Post-translational modification: proteolytic modification (activation of platelet factor XIII through thrombin cleavage at Arg37-Gly38 peptide bond leading to factor XIIIa)

Greenberg, C.S.; Birckbichler, P.J.; Rice, R.H. Transglutaminases: multifunctional cross-linking enzymes that stabilize tissues (1991), FASEB J., 5, 3071-3077.
Organisms: Cavia porcellus, Homo sapiens, Mus musculus, Rattus norvegicus
Reaction and mechanism: protein glutamine + alkylamine = protein N5-alkylglutamine + NH3 (structure, function, evolution) [Cavia porcellus, Mus musculus, Homo sapiens, Rattus norvegicus]
Substrates and products: protein-bound gamma-glutamine + alkylamine -> protein N5-alkylglutamine + NH3 (substrate fibronectin; product: resulting bonds are covalent and stable to proteolysis) [Cavia porcellus, Mus musculus, Homo sapiens, Rattus norvegicus]; protein-bound gamma-glutamine + alkylamine -> protein N5-alkylglutamine + NH3 (catalyzes post-translational protein modifications by transamidation of glutamine residues; product: resulting bonds are covalent and stable to proteolysis) [Cavia porcellus, Mus musculus, Homo sapiens, Rattus norvegicus]; protein-bound gamma-glutamine + alkylamine -> protein N5-alkylglutamine + NH3 (forms intramolecular isopeptide bonds between fibrin molecules; product: resulting bonds are covalent and stable to proteolysis) [Cavia porcellus, Mus musculus, Homo sapiens, Rattus norvegicus]
Metals and ions: Ca2+ (requirement) [Cavia porcellus, Mus musculus, Homo sapiens, Rattus norvegicus]
Activators (+): thrombin [Cavia porcellus, Mus musculus, Homo sapiens, Rattus norvegicus]
Inhibitors (-): GTP (inhibition of tissue transglutaminase) [Cavia porcellus, Homo sapiens, Mus musculus, Rattus norvegicus]
Localisation: cytoplasm (tissue transglutaminase, factor XIIIa) [Cavia porcellus, Mus musculus, Homo sapiens, Rattus norvegicus]; membrane [Rattus norvegicus]; membrane (keratocytes) [Homo sapiens]; particle-bound [Cavia porcellus, Homo sapiens]; particle-bound (on the surface of monocytes and tissue macrophages) [Mus musculus]; particle-bound (tissue transglutaminase of rat hepatocytes) [Rattus norvegicus]
Source tissue: endothelium [Homo sapiens]; epidermis [Cavia porcellus, Mus musculus]; epidermis (callus, keratinocytes) [Homo sapiens]; hair follicle [Cavia porcellus, Mus musculus]; hair follicle (outer root shear cells) [Homo sapiens]; hepatocyte [Rattus norvegicus]; liver [Cavia porcellus, Mus musculus, Homo sapiens, Rattus norvegicus]; macrophage [Mus musculus]; tissue distribution [Cavia porcellus, Mus musculus, Homo sapiens, Rattus norvegicus]; placenta [Homo sapiens]
Post-translational modification: lipoprotein (membrane-bound enzyme of keratocytes is anchored via palmitate and myristate) [Homo sapiens]; no glycoprotein [Cavia porcellus, Mus musculus, Homo sapiens, Rattus norvegicus]
Subunits: zymogens of plasma and platelet-coagulation factor XIIIa with different subunit structure: alpha2beta2 and alpha2, respectively [Homo sapiens]; tetramer (alpha2beta2, 2 * 83005 + 2 * 80000, plasma factor XIII, deduced from amino acid sequence) [Homo sapiens]
Molecular weight: 80000 Da (alpha2beta2, 2 * 83005 + 2 * 80000, plasma factor XIII, deduced from amino acid sequence) [Homo sapiens]; 83005 Da (alpha2beta2, 2 * 83005 + 2 * 80000, plasma factor XIII, deduced from amino acid sequence) [Homo sapiens]
Cloning: cloning of placenta FXIIIa-gene cDNA [Homo sapiens]; factor XIII, transglutaminase C and transglutaminase K [Homo sapiens]; liver transglutaminase C [Cavia porcellus]; transglutaminase C from macrophage [Mus musculus]
Names used: Laki-Lorand factor [Homo sapiens]

Dadabay, C.Y.; Pike, L.J. Purification and characterization of a cytosolic transglutaminase from a cultured human tumour-cell line (1989), Biochem. J., 264, 679-685.
Organisms: Homo sapiens
Natural substrates and products: protein-bound gamma-glutamine + alkylamine -> protein N5-alkylglutamine + NH3 (involved in a wide variety of cellular processes, including growth, differentiation, stabilization of cytoskeleton); protein-bound gamma-glutamine + alkylamine -> protein N5-alkylglutamine + NH3 (last enzyme in blood coagulation forming intermolecular gamma-glutamyl-epsilon-lysine crosslinks between fibrin molecules)
Substrates and products: putrescine + N,N'-dimethylcasein -> ?
Metals and ions: Ca2+ (requirement)
Inhibitors (-): GTP (inhibition of tissue transglutaminase)
Specific activity: 0.156 µmol/min/mg (tissue transglutaminase)
Localisation: cytoplasm; soluble
Source tissue: A-431 cell (epidermal carcinoma cell line); epidermis (stratum corneum)
pH stability: 9 (t1/2: 1-2 min stable at 37°C, at least 20 min stable at 4°C)
Thermal stability: 4 °C (at least 20 min stable, pH 9.0); 37 °C (t1/2: 1-2 min, pH 9.0)
Storage: 4°C, 50 mM Tris, pH 7.5, 1 mM EDTA/0.5 mM DTT, up to 2 weeks, no loss of activity; dilute enzyme solutions are unstable to storage at 4°C
Purification: cytosolic tissue transglutaminase, DE52, heparin-agarose, casein-agarose

Bergamini, C.M.; Signorini, M.; Poltronieri, L. Inhibition of erythrocyte transglutaminase by GTP (1987), Biochim. Biophys. Acta, 916, 149-151.
Organisms: Homo sapiens
Substrates and products: putrescine + N,N'-dimethylcasein -> ?
Metals and ions: Ca2+ (requirement)
Inhibitors (-): GDP (at low levels of Ca2+); GMP (at low levels of Ca2); GTP (0.1 mM, complete inhibition at suboptimal Ca2+-levels)
Specific activity: 1 µmol/min/mg
Source tissue: erythrocyte
Purification: erythrocyte transglutaminase

Folk, J.E.; Chung, S.I. Transglutaminases (1985), Methods Enzymol., 113, 358-375.
Organisms: Cavia porcellus, Homo sapiens
Protein: coagulation factor XIIIa [Homo sapiens]
Reaction and mechanism: protein glutamine + alkylamine = protein N5-alkylglutamine + NH3 (modified double displacement mechanism i.e. modified ping pong reaction) [Cavia porcellus]
Natural substrates and products: protein-bound gamma-glutamine + alkylamine -> protein N5-alkylglutamine + NH3 (last enzyme in blood coagulation forming intermolecular gamma-glutamyl-epsilon-lysine crosslinks between fibrin molecules) [Cavia porcellus, Homo sapiens]; protein-bound gamma-glutamine + alkylamine -> protein N5-alkylglutamine + NH3 (production of vaginal plug by postejaculatory clotting of rodent seminal plasma, formation of chemically resistant envelope of the stratum) [Cavia porcellus]
Substrates and products: protein-bound gamma-glutamine + alkylamine -> protein N5-alkylglutamine + NH3 (amine donors: primary amines; product: peptide bound glutamic acid with H2O as acceptor) [Homo sapiens]; protein-bound gamma-glutamine + alkylamine -> protein N5-alkylglutamine + NH3 (H2O acts as substrate in the absence of amine acceptors; product: peptide bound glutamic acid with H2O as acceptor) [Cavia porcellus, Homo sapiens]; protein-bound gamma-glutamine + alkylamine -> protein N5-alkylglutamine + NH3 (hydrolysis and aminolysis of certain aliphatic amides and active esters e.g. p-nitrophenyl esters and thiolesters; product: peptide bound glutamic acid with H2O as acceptor) [Cavia porcellus]; protein-bound gamma-glutamine + alkylamine -> protein N5-alkylglutamine + NH3 (substrate carbobenzoxy-L-Gln-Gly; product: peptide bound glutamic acid with H2O as acceptor) [Cavia porcellus]; protein-bound gamma-glutamine + alkylamine -> protein N5-alkylglutamine + NH3 (liver transaminase catalyzes also the hydrolysis and aminolysis of certain aliphatic amides and of active and some inactive esters; product: peptide bound glutamic acid with H2O as acceptor) [Cavia porcellus]; protein-bound gamma-glutamine + alkylamine -> protein N5-alkylglutamine + NH3 (broad specificity towards amine acceptor; product: peptide bound glutamic acid with H2O as acceptor) [Cavia porcellus, Homo sapiens]; protein-bound gamma-glutamine + alkylamine -> protein N5-alkylglutamine + NH3 (substrates are acetylated B-chains of oxidized insulin; product: peptide bound glutamic acid with H2O as acceptor) [Cavia porcellus]; putrescine + casein -> ? (alpha- or beta-casein) [Cavia porcellus, Homo sapiens]
Metals and ions: Ca2+ (requirement) [Cavia porcellus, Homo sapiens]; Ca2+ (Ca2+ leads to plasma factor XIIIa dissociation into alpha'- and beta-dimers) [Homo sapiens]; Ca2+ (catalytically active monomeric metal-enzyme complex) [Cavia porcellus, Homo sapiens]
Activators (+): Chaotropic salts (strong activation of epidermal transglutaminase in the presence of Ca2+) [Homo sapiens]; 25fold increase in activity by heating at 56°C in the presence of Ca2+ [Homo sapiens]; thrombin (Ca2+-dependent proteolytical activation, in the presence of fibrin) [Cavia porcellus, Homo sapiens]; thrombin (removes blocked NH2-terminal peptide of factor XIII and unmasks reactive thiol-group at Cys-314 to yield catalytically active factor XIIIa, i.e. fibrinoligase, from inactive zymogen XIII) [Homo sapiens]; Trypsin (strong activation of epidermal tranglutaminase in the presence of Ca2+) [Homo sapiens]
KM: hair follicle and liver enzyme with identical kinetic features [Cavia porcellus]
Specific activity: 0.00017 µmol/min/mg (follicle transglutaminase) [Cavia porcellus]; 0.0013 µmol/min/mg (epidermal transglutaminase) [Homo sapiens]; 0.0037 µmol/min/mg (plasma factor XIII) [Homo sapiens]; 0.0072 µmol/min/mg (platelet factor XIII) [Homo sapiens]; 14 µmol/min/mg [Cavia porcellus]
Source tissue: blood plasma (coagulation factor XIIIa) [Homo sapiens]; blood platelet (coagulation factor XIIIa) [Homo sapiens]; hair follicle (not related to liver enzyme) [Cavia porcellus]; liver [Cavia porcellus, Homo sapiens]
Post-translational modification: no glycoprotein [Cavia porcellus, Homo sapiens]
Subunits: dimer (2 * 27000, hair follicle transglutaminase, SDS-PAGE) [Cavia porcellus]; monomer (1 * 75000, SDS-PAGE) [Cavia porcellus]; monomer (1 * 55000, epidermal transglutaminase, SDS-PAGE) [Homo sapiens]; zymogens of plasma and platelet-coagulation factor XIIIa with different subunit structure: alpha2beta2 and alpha2, respectively [Homo sapiens]; tetramer (alpha'2beta2, 4 * 71000, plasma factor XIIIa, alpha' is the proteolytically modified catalytic subunit of factor XIII, SDS-PAGE) [Homo sapiens]; tetramer (alpha2beta2, 2 * 75000 + 2 * 80000, plasma factor XIII, 2 catalytic alpha subunits and 2 noncatalytic beta subunits) [Homo sapiens]
Molecular weight: 27000 Da (2 * 27000, hair follicle transglutaminase, SDS-PAGE) [Cavia porcellus]; 54000 Da (hair follicle transglutaminase, gel filtration) [Cavia porcellus]; 55000 Da [Cavia porcellus]; 55000 Da (epidermal transglutaminase, gel filtration) [Homo sapiens]; 71000 Da (alpha2beta2, 4 * 71000, plasma factor XIIIa, alpha is the proteolytically modified catalytic subunit of factor XIII, SDS-PAGE) [Homo sapiens]; 75000 Da (1 * 75000, SDS-PAGE) [Cavia porcellus]; 75000 Da (alpha2beta2, 2 * 75000 + 2 * 80000, plasma factor XIII, 2 catalytic alpha subunits and 2 noncatalytic beta subunits) [Homo sapiens]; 80000 Da (alpha2beta2, 2 * 75000 + 2 * 80000, plasma factor XIII, 2 catalytic alpha subunits and 2 noncatalytic beta subunits) [Homo sapiens]
Thermal stability: 56 °C (heating in the presence of Ca2+ increases activity 25-fold, human epidermal enzyme) [Homo sapiens]
Stability: repeated freeze-thawing results in some loss of activity, dithothreitol restores activity [Cavia porcellus, Homo sapiens]
Storage: -20°C, concentrated guinea pig enzyme solutions, several months [Cavia porcellus]; -30°C, human zymogen factor XIII, over 1 year [Homo sapiens]; -30°C, lyophilized human zymogen factor XIII, several years [Homo sapiens]; 4°C, epidermal transglutaminase, at least 1 month [Homo sapiens]; follicle transglutaminase, -20°C, 3 months, no loss of activity [Cavia porcellus]; human factor XIIIa is more stable to storage, when Ca2+ is omitted [Homo sapiens]
Purification: epidermal transglutaminase, DEAE-cellulose, Sephadex G-75, CM-cellulose, gel filtration [Homo sapiens]; follicle transglutaminase, 6% agarose, DEAE-cellulose, CM-cellulose, 10% agarose [Cavia porcellus]; liver transglutaminase, DEAE-cellulose, protamine, gel filtration [Cavia porcellus]; plasma factor XIII, BaCl2, glycine, heat treatment, gel filtration, platelet factor XIII, DEAE-cellulose, hydroxyapatite [Homo sapiens]; transglutaminase C [Homo sapiens]

Folk, J.E. The trimethylacetyl-transglutaminase complex (1982), Methods Enzymol., 87, 36-42.
Organisms: Cavia porcellus
Reaction and mechanism: protein glutamine + alkylamine = protein N5-alkylglutamine + NH3 (mechanism and structure); protein glutamine + alkylamine = protein N5-alkylglutamine + NH3 (modified double displacement mechanism i.e. modified ping pong reaction)
Substrates and products: p-nitrophenyl trimethylacetate + H2O -> p-nitrophenol + trimethylacetate (liver transglutaminase, ester hydrolysis in the presence of Ca2+); protein-bound gamma-glutamine + alkylamine -> protein N5-alkylglutamine + NH3 (hydrolysis and aminolysis of certain aliphatic amides and active esters e.g. p-nitrophenyl esters and thiolesters)
KM: kinetic mechanism
Source tissue: liver

Ichinose, A.; Bottenus, R.E.; Davie, E.W. Structure of transglutaminases (1990), J. Biol. Chem., 265, 13411-13414.
Organisms: Cavia porcellus, Homo sapiens
Reaction and mechanism: protein glutamine + alkylamine = protein N5-alkylglutamine + NH3 (structure, function, evolution) [Cavia porcellus, Homo sapiens]
Natural substrates and products: protein-bound gamma-glutamine + alkylamine -> protein N5-alkylglutamine + NH3 (dimerization of fibrin gamma chains, cross-linking of alpha2-plasmin inhibitor to fibrin alpha-chain and cross-linking of fibronectin to fibrin alpha-chains by factor XIIIa) [Homo sapiens]; protein-bound gamma-glutamine + alkylamine -> protein N5-alkylglutamine + NH3 (production of vaginal plug by postejaculatory clotting of rodent seminal plasma, formation of chemically resistant envelope of the stratum) [Cavia porcellus]
Localisation: cytoplasm [Cavia porcellus, Homo sapiens]
Source tissue: blood platelet (uterus, macrophages) [Homo sapiens]; blood platelet (placenta) [Homo sapiens]; placenta (platelets) [Homo sapiens]; placenta (macrophages) [Homo sapiens]
Post-translational modification: alpha-subunit of factor XIIIa is most probably not glycosylated [Homo sapiens]
Subunits: x * 73183, factor XIII beta-subunit, deduced from nucleotide sequence [Homo sapiens]; monomer [Homo sapiens]; monomer (1 * 76620, liver transglutaminase, deduced from nucleotide sequence) [Cavia porcellus]; zymogens of plasma and platelet-coagulation factor XIIIa with different subunit structure: alpha2beta2 and alpha2, respectively [Homo sapiens]; 75000 Da catalytically active alpha-subunits of plasma enzyme are stabilized by 80000 Da beta-subunits [Homo sapiens]; tissue-type and epidermal TG are monomers, hair follicle TG and coagulation factor XIIIa, i.e. fibrinoligase, are dimers [Homo sapiens]
Molecular weight: 73183 Da (x * 73183, factor XIII beta-subunit, deduced from nucleotide sequence) [Homo sapiens]; 75000 Da (75000 Da catalytically active alpha-subunits of plasma enzyme are stabilized by 80000 Da beta-subunits) [Homo sapiens]; 76620 Da (1 * 76620, liver transglutaminase, deduced from nucleotide sequence) [Cavia porcellus]
Cloning: cloning of factor XIII beta-subunit cDNA [Homo sapiens]; liver transglutaminase C [Cavia porcellus]

Kawashima, S. Inhibition of rat liver transglutaminase by nucleotides (1991), Experientia, 47, 709-712.
Organisms: Homo sapiens, Rattus norvegicus
Protein: tissue-type transglutaminase, abbrevation TGC [Rattus norvegicus]
Substrates and products: putrescine + N,N'-dimethylcasein -> ? [Homo sapiens, Rattus norvegicus]
Metals and ions: Ca2+ (requirement) [Homo sapiens, Rattus norvegicus]
Inhibitors (-): ADP (complete inhibition of rat liver and human brain transglutaminase, reversible, non-competitive to putrescine) [Homo sapiens, Rattus norvegicus]; AMP (weak inhibition of liver transglutaminase) [Rattus norvegicus]; ATP (3 mM, complete inhibition of rat liver and human brain tissue-type transglutaminase, reversible; 3 mM, complete inhibition of rat liver and human brain transglutaminase, reversible, non-competitive to putrescine) [Homo sapiens, Rattus norvegicus]; CTP (3 mM, complete inhibition of rat liver and human brain transglutaminase, reversible, non-competitive to putrescine) [Homo sapiens, Rattus norvegicus]; GTP (50% as effective as ATP) [Homo sapiens, Rattus norvegicus]; not inhibited by adenosine or adenine [Rattus norvegicus]; UTP (50% as effective as ATP) [Rattus norvegicus]
Source tissue: brain [Homo sapiens, Rattus norvegicus]; liver [Homo sapiens, Rattus norvegicus]
Temperature optimum: 37 °C (assay at) [Homo sapiens, Rattus norvegicus]
Purification: partial [Homo sapiens]; tissue-type transglutaminase [Rattus norvegicus]
Names used: transglutaminase C [Rattus norvegicus]